PCBP4 (Homo sapiens): relations recorded in Comparative Toxicogenomics Database
Pathway Commons computed the links between genes from records about chemicals. Many just mean that two genes share a chemical or a treatment in the cited papers.

PCBP4 has its expression controlled by NOG [PMID 27188386]; PPARA [PMID 19710929].
PCBP4 is affected by 2-methylcholine [PMID 21179406]; Aroclor 1254 [PMID 16934159]; Resveratrol [PMID 23557933]; acrolein [PMID 32699268]; aflatoxin B1 [PMID 28458013]; all-trans-retinoic acid [PMID 33167477]; alpha-pinene [PMID 32699268]; benzo[a]pyrene [PMID 27901495, 32234424]; bisphenol A [PMID 31601247]; bromoacetate [PMID 19753638]; cisplatin [PMID 27392435]; cyclosporin A [PMID 19770486, 20106945, 25270620, 25562108, 27989131]; delphinidin [PMID 19182879]; diazinon [PMID 22964155]; dorsomorphin [PMID 27188386]; ethyl methanesulfonate [PMID 23649840]; fulvestrant [PMID 31601247]; methyl methanesulfonate [PMID 23649840]; ozone [PMID 32699268]; p-chloromercuribenzoic acid [PMID 27188386]; pirinixic acid [PMID 19710929]; potassium chromate [PMID 22714537]; sulforaphane [PMID 31838189]; sunitinib [PMID 31533062]; trichostatin A [PMID 24935251, 26272509, 27188386].
PCBP4 is affected by valproic acid [PMID 17963808, 21427059, 25979313, 29154799]; volatile organic compound [PMID 32699268]; zidovudine [PMID 23675285].